Reaction: 2 NADH (MNXM10) + Diacylglyceryl-N,N,N-trimethylhomoserine (18:1(9Z)/18:1(11Z)) (MNXM146551) + O2 (MNXM735438) = Diacylglyceryl-N,N,N-trimethylhomoserine (18:2(9Z,12Z)/18:1(11Z)) (MNXM146553) + 2 NAD(+) (MNXM8) + 2 H2O (WATER)
Not balanced or not checked.
Compounds:
- NADH (MNXM10; chebi:57945), C21H27N7O14P2, charge -2, SMILES NC(=O)C1=CN([C@@H]2O[C@H](COP(=O)([O-])OP(=O)([O-])OC[C@H]3O[C@@H](N4C=NC5=C4N=CN=C5N)[C@H](O)[C@@H]3O)[C@@H](O)[C@H]2O)C=CC1
- Diacylglyceryl-N,N,N-trimethylhomoserine (18:1(9Z)/18:1(11Z)) (MNXM146551; biggM:dgts1819Z18111Z)
- O2 (MNXM735438; chebi:15379), O2, charge 0, SMILES O=O
- Diacylglyceryl-N,N,N-trimethylhomoserine (18:2(9Z,12Z)/18:1(11Z)) (MNXM146553; biggM:dgts1829Z12Z18111Z)
- NAD(+) (MNXM8; chebi:57540), C21H26N7O14P2, charge -1, SMILES NC(=O)C1=CC=C[N+]([C@@H]2O[C@H](COP(=O)([O-])OP(=O)([O-])OC[C@H]3O[C@@H](N4C=NC5=C4N=CN=C5N)[C@H](O)[C@@H]3O)[C@@H](O)[C@H]2O)=C1
- H2O (WATER; mnx:WATER), H2O, charge 0, SMILES [H]O[H]

The same reaction in each source database:
- BiGG: 2 H2O H2O + 2 Nicotinamide adenine dinucleotide + Diacylglyceryl-N,N,N-trimethylhomoserine (18:2(9Z,12Z)/18:1(11Z)) = 2 Nicotinamide adenine dinucleotide - reduced + O2 O2 + Diacylglyceryl-N,N,N-trimethylhomoserine (18:1(9Z)/18:1(11Z))
- ModelSEED: 2 NADH + O2 + 2 H+ + diacylglyceryl-N,N,N-trimethylhomoserine (18:1(9Z)/18:1(11Z)) = 2 H2O + 2 NAD + diacylglyceryl-N,N,N-trimethylhomoserine (18:2(9Z,12Z)/18:1(11Z))

Names: Oleate desaturase (18:2(9Z,12Z)/18:1(11Z)); oleate desaturase (18:2(9Z,12Z)/18:1(11Z)); R_DGTSDS1829Z12Z18111Z

Source identifiers: BiGG DGTSDS1829Z12Z18111Z, ModelSEED rxn34942
MetaNetX MNXR97339
